Exchange and demand reactions in an organism that the file does not name
Subsystem of Published model mus_musculus, a genome-scale metabolic model of an organism that the file does not name. It holds 39 reactions.

Boundary reactions, cytosol, enters the system: alpha-D-Glucose; Oxygen; L-Aspartate; L-Asparagine; L-Glutamine; L-Serine; L-Valine; L-Isoleucine; L-Leucine; L-Arginine; L-Threonine; L-Lysine; L-Cysteine; L-Methionine; L-Phenylalanine; L-Tyrosine; L-Tryptophan; L-Histidine; Hypoxanthine; Choline; myo-Inositol; Ethanolamine.
Boundary reactions, cytosol, leaves the system: CO2; (S)-Lactate; L-Alanine; L-Glutamate; NH3; Urea; Formate; Formaldehyde; (9Z)-Octadecenoic acid; Triacylglycerol; H2O.
Boundary reactions, cytosol, both ways: Glycine; H+; H2O; L-Proline; NADH; NADH_mt.